fisetin
Rattus norvegicus, Comparative Toxicogenomics Database, MeSH C017875

Fisetin results in increased expression of mRNA:
- Alpl, Col1a1, Ctnnb1, Runx2, Spp1, Wnt3 (PMID 37087476)
- Hif1a (PMID 25428606)

Fisetin affects the expression of protein:
- Arpc5, Bcl2, Col2a1, H2ax, Mmp13, Sirt6 (PMID 38278314)

Fisetin results in increased expression of protein:
- Ctnnb1, Runx2, Spp1, Wnt3 (PMID 37087476)
- Hmox1, Nfe2l2 (PMID 38278314)

Fisetin results in increased phosphorylation of protein:
- Akt1, Mapk1, Mapk3 (PMID 25428606)

Fisetin binds to protein:
- Afp (PMID 23013281)

Fisetin results in increased activity of protein:
- Hif1a (PMID 25428606)

Interactions in context:
- fisetin inhibits the reaction [IL1B protein results in decreased expression of ACAN protein] (PMID 38278314)
- fisetin inhibits the reaction [IL1B protein results in increased expression of ADAMTS5 protein] (PMID 38278314)
- fisetin inhibits the reaction [IL1B protein results in increased expression of ARPC5 protein] (PMID 38278314)
- fisetin inhibits the reaction [Arsenic results in increased expression of BAX mRNA] (PMID 36813806)
- fisetin inhibits the reaction [Cisplatin results in increased expression of BAX protein] (PMID 25184746)
- fisetin inhibits the reaction [IL1B protein results in increased expression of BAX protein] (PMID 38278314)
- fisetin inhibits the reaction [Arsenic results in decreased expression of BCL2 mRNA] (PMID 36813806)
- fisetin inhibits the reaction [Cisplatin results in decreased expression of BCL2 protein] (PMID 25184746)
- fisetin inhibits the reaction [IL1B protein results in decreased expression of BCL2 protein] (PMID 38278314)
- fisetin inhibits the reaction [methylmercuric chloride results in decreased expression of BDNF protein] (PMID 30890323)
- fisetin inhibits the reaction [Arsenic results in increased expression of CASP3 mRNA] (PMID 36813806)
- fisetin inhibits the reaction [Cisplatin results in increased cleavage of CASP3 protein] (PMID 25184746)
- fisetin inhibits the reaction [Cisplatin results in increased cleavage of CASP9 protein] (PMID 25184746)
- fisetin inhibits the reaction [Arsenic results in decreased activity of CAT protein] (PMID 36813806)
- fisetin inhibits the reaction [Cisplatin results in decreased activity of CAT protein] (PMID 25184746)
- fisetin inhibits the reaction [IL1B protein results in increased expression of CDKN1A protein] (PMID 38278314)
- fisetin inhibits the reaction [IL1B protein results in decreased expression of COL2A1 protein] (PMID 38278314)
- fisetin inhibits the reaction [methylmercuric chloride results in decreased expression of CPLX2 mRNA] (PMID 30890323)
- fisetin inhibits the reaction [Cisplatin results in increased expression of CYBB mRNA] (PMID 25184746)
- fisetin inhibits the reaction [Arsenic results in decreased expression of CYP11A1 mRNA] (PMID 36813806)
- fisetin inhibits the reaction [Arsenic results in decreased expression of CYP17A1 mRNA] (PMID 36813806)
- fisetin inhibits the reaction [Dietary Fats results in increased expression of CYP7A1 mRNA] (PMID 23524313)
- fisetin inhibits the reaction [methylmercuric chloride results in decreased expression of DDN mRNA] (PMID 30890323)
- fisetin inhibits the reaction [methylmercuric chloride results in decreased expression of EXOC8 mRNA] (PMID 30890323)
- fisetin inhibits the reaction [Arsenic results in decreased expression of FSHB protein] (PMID 36813806)
- fisetin inhibits the reaction [methylmercuric chloride results in decreased expression of GDNF protein] (PMID 30890323)
- fisetin inhibits the reaction [methylmercuric chloride results in increased expression of GFAP protein] (PMID 30890323)
- fisetin inhibits the reaction [Arsenic results in decreased activity of GSR protein] (PMID 36813806)
- fisetin inhibits the reaction [Cisplatin results in decreased activity of GSR protein] (PMID 25184746)
- fisetin inhibits the reaction [IL1B protein results in increased expression of H2AX protein] (PMID 38278314)
- cobaltous chloride promotes the reaction [fisetin results in increased activity of HIF1A protein] (PMID 25428606)
- fisetin promotes the reaction [cobaltous chloride results in increased activity of HIF1A protein] (PMID 25428606)
- fisetin results in increased expression of and affects the localization of HIF1A protein (PMID 25428606)
- fisetin inhibits the reaction [Arsenic results in decreased expression of HSD17B3 mRNA] (PMID 36813806)
- fisetin inhibits the reaction [Arsenic results in decreased expression of HSD3B1 mRNA] (PMID 36813806)
- fisetin inhibits the reaction [IL1B protein results in decreased expression of SIRT6 protein] (PMID 38278314)
- fisetin inhibits the reaction [IL1B protein results in increased expression of MMP13 protein] (PMID 38278314)
- fisetin inhibits the reaction [IL1B protein results in increased expression of NOS2 protein] (PMID 38278314)
- fisetin inhibits the reaction [IL1B protein results in increased expression of PTGS2 protein] (PMID 38278314)
- fisetin inhibits the reaction [Arsenic results in decreased expression of LHB protein] (PMID 36813806)
- fisetin inhibits the reaction [methylmercuric chloride results in decreased expression of LIN7A mRNA] (PMID 30890323)
- fisetin inhibits the reaction [Cisplatin results in increased activity of MPO protein] (PMID 25184746)
- fisetin inhibits the reaction [Cisplatin results in increased phosphorylation of and results in increased degradation of NFKBIA protein] (PMID 25184746)
- fisetin inhibits the reaction [Cisplatin results in increased expression of NOS2 protein] (PMID 25184746)
- fisetin inhibits the reaction [Cisplatin results in increased expression of NOX4 mRNA] (PMID 25184746)
- fisetin inhibits the reaction [Cisplatin results in decreased activity of NQO1 protein] (PMID 25184746)
- fisetin inhibits the reaction [methylmercuric chloride results in decreased expression of NRGN mRNA] (PMID 30890323)
- fisetin inhibits the reaction [Cisplatin affects the localization of and results in increased activity of RELA protein] (PMID 25184746)
- ICG 001 inhibits the reaction [fisetin results in increased expression of RUNX2 protein] (PMID 37087476)
- [fisetin results in decreased activity of SLC16A1 protein] which results in decreased uptake of Sodium Oxybate (PMID 17108059)
- ICG 001 inhibits the reaction [fisetin results in increased expression of SPP1 protein] (PMID 37087476)
- fisetin inhibits the reaction [Arsenic results in decreased expression of STAR mRNA] (PMID 36813806)
- fisetin inhibits the reaction [methylmercuric chloride results in decreased expression of STX1A mRNA] (PMID 30890323)
- fisetin inhibits the reaction [Cisplatin results in increased expression of TNF protein] (PMID 25184746)
- fisetin inhibits the reaction [Cisplatin results in increased expression of TP53 protein] (PMID 25184746)

Effects on cell and tissue processes:
- fisetin results in increased alkaline phosphatase activity, in Bone Marrow, Stem Cells, Cells, Cultured (PMID 37087476)
- fisetin results in increased bone mineralization, in Bone Marrow, Stem Cells, Cells, Cultured (PMID 37087476)
- ICG 001 inhibits the reaction [fisetin results in increased bone mineralization], in Bone Marrow, Stem Cells, Cells, Cultured (PMID 37087476)
- 2-(4-morpholinyl)-8-phenyl-4H-1-benzopyran-4-one inhibits the reaction [fisetin inhibits the reaction [cobaltous chloride results in decreased cell population proliferation]], in PC12 Cells (PMID 25428606)
- fisetin inhibits the reaction [cobaltous chloride results in decreased cell population proliferation], in PC12 Cells (PMID 25428606)
- fisetin inhibits the reaction [Oxygen deficiency results in decreased cell population proliferation], in PC12 Cells (PMID 25428606)
- HIF1A mutant form inhibits the reaction [fisetin inhibits the reaction [cobaltous chloride results in decreased cell population proliferation]], in PC12 Cells (PMID 25428606)
- SB 203580 inhibits the reaction [fisetin inhibits the reaction [cobaltous chloride results in decreased cell population proliferation]], in PC12 Cells (PMID 25428606)
- U 0126 inhibits the reaction [fisetin inhibits the reaction [cobaltous chloride results in decreased cell population proliferation]], in PC12 Cells (PMID 25428606)
- fisetin affects the reaction [Dietary Fats results in decreased cholesterol homeostasis], in Blood (PMID 23524313)
- fisetin affects the reaction [Dietary Fats results in decreased cholesterol homeostasis], in Liver (PMID 23524313)
- fisetin inhibits the reaction [[Arsenic affects cholesterol metabolic process] which results in increased abundance of Cholesterol], in Plasma (PMID 36813806)
- fisetin inhibits the reaction [[Arsenic results in increased detection of oxidative stress] which results in increased abundance of Reactive Oxygen Species], in Testis (PMID 36813806)
- fisetin inhibits the reaction [[Arsenic results in increased detection of oxidative stress] which results in increased abundance of Thiobarbituric Acid Reactive Substances], in Testis (PMID 36813806)
- fisetin inhibits the reaction [[Arsenic affects glutathione metabolic process] which results in decreased abundance of Glutathione], in Testis (PMID 36813806)
- fisetin inhibits the reaction [Arsenic results in decreased glutathione peroxidase activity], in Testis (PMID 36813806)
- fisetin promotes the reaction [Epinephrine results in increased lipid catabolic process], in Adipocytes (PMID 1384499)
- fisetin inhibits the reaction [IL1B protein results in increased negative regulation of cell population proliferation], in Chondrocytes, Cells, Cultured (PMID 38278314)
- fisetin inhibits the reaction [Cisplatin results in increased negative regulation of cellular response to oxidative stress], in Kidney (PMID 25184746)
- fisetin inhibits the reaction [IL1B protein results in increased negative regulation of mitochondrial membrane potential], in Chondrocytes, Cells, Cultured (PMID 38278314)
- fisetin inhibits the reaction [IL1B protein results in increased positive regulation of cellular senescence], in Chondrocytes, Cells, Cultured (PMID 38278314)
- fisetin inhibits the reaction [Cisplatin results in increased positive regulation of NF-kappaB transcription factor activity], in Kidney (PMID 25184746)
- fisetin inhibits the reaction [Cisplatin results in increased positive regulation of NIK/NF-kappaB signaling], in Kidney (PMID 25184746)
- fisetin inhibits the reaction [Cisplatin results in increased positive regulation of release of cytochrome c from mitochondria], in Kidney (PMID 25184746)
- fisetin inhibits the reaction [cobaltous chloride results in increased reactive oxygen species metabolic process], in PC12 Cells (PMID 25428606)
- fisetin inhibits the reaction [[IL1B protein affects reactive oxygen species metabolic process] which results in increased abundance of Reactive Oxygen Species], in Chondrocytes, Cells, Cultured (PMID 38278314)
- fisetin inhibits the reaction [Arsenic affects regulation of mitochondrial membrane potential], in Spermatozoa, Mitochondria (PMID 36813806)
- fisetin inhibits the reaction [Arsenic results in decreased spermatogenesis], in Epididymis, Spermatozoa (PMID 36813806)
- fisetin inhibits the reaction [Arsenic results in decreased spermatogenesis], in Testis, Spermatogonia (PMID 36813806)
- fisetin inhibits the reaction [Arsenic results in decreased spermatogenesis], in Testis, Spermatocytes (PMID 36813806)
- fisetin inhibits the reaction [Arsenic results in decreased spermatogenesis], in Testis, Spermatids (PMID 36813806)
- fisetin inhibits the reaction [Arsenic results in decreased sperm motility], in Spermatozoa (PMID 36813806)
- fisetin inhibits the reaction [Arsenic results in decreased superoxide dismutase activity], in Testis (PMID 36813806)
- fisetin inhibits the reaction [[Arsenic affects testosterone biosynthetic process] which results in decreased abundance of Testosterone], in Plasma (PMID 36813806)
- fisetin inhibits the reaction [[Arsenic affects triglyceride metabolic process] which results in increased abundance of Triglycerides], in Plasma (PMID 36813806)
